Target: FBL
Organism: Homo sapiens
Identifier: P22087
Protein name: rRNA 2'-O-methyltransferase fibrillarin

Regulation collected from pathway and interaction resources:
1. MAP3K14 (Mitogen-activated protein kinase kinase kinase 14) acts on FBL [CancerCellMap, HPRD, NetPath, PhosphoPoint, SPIKE, Wang; PMID 14743216, 17145710]
2. CREBBP (Histone lysine acetyltransferase CREBBP) inhibits FBL [SIGNOR; PMID 30540930]
3. SIRT7 (NAD-dependent protein deacetylase sirtuin-7) activates FBL [SIGNOR; PMID 30540930]
4. USP36 (Ubiquitin carboxyl-terminal hydrolase 36) activates FBL [SIGNOR; PMID 19208757]
5. Signalling regulators without a cited paper, each activates FBL: MAPK8 [Wang]
6. Acetylation at Lys102 by CREBBP [SIGNOR; PMID 30540930]
7. Deacetylation at Lys102 by SIRT7 [SIGNOR; PMID 30540930]
8. Acetylation at Lys121 by CREBBP [SIGNOR; PMID 30540930]
9. Deacetylation at Lys121 by SIRT7 [SIGNOR; PMID 30540930]
10. Acetylation at Lys205 by CREBBP [SIGNOR; PMID 30540930]
11. Deacetylation at Lys205 by SIRT7 [SIGNOR; PMID 30540930]
12. Acetylation at Lys206 by CREBBP [SIGNOR; PMID 30540930]
13. Deacetylation at Lys206 by SIRT7 [SIGNOR; PMID 30540930]
14. Binding partners, no direction known: ARRB2 [HINT, SPIKE; PMID 17353931, 17620599, 17145710]; DDX5 [HPRD, Lit-BM-17; PMID 10837141]; HEMGN [HINT, Lit-BM-17; PMID 22712502, 24740910]; LYAR [HINT, IntAct; PMID 17353931, 29568061]; PRMT1 [HINT, HPRD, SPIKE; PMID 16157300, 17925405, 29568061, 14583623, 16713569]; SMN1 [HINT, HPRD, IntAct, Lit-BM-17, SPIKE; PMID 11509230, 19928837, 8670859]; TBC1D17 [HPRD, SPIKE; PMID 16169070]; TGS1 [HINT, IntAct; PMID 21522132, 33961781, 35271311]

Intercellular roles and location: intracellular
NetPath pathways: Tumor necrosis factor (TNF) alpha